MNXR137297: Phosphoadenosine phosphosulfate reductase

Reaction: adenosine 3',5'-bisphosphate (MNXM1103458) + sulfite (MNXM726339) + trdox (MNXM729079) = 3'-phosphoadenylyl sulfate (MNXM1104555) + thioredoxin dithiol (MNXM155)
Not balanced or not checked.
Compounds:
- adenosine 3',5'-bisphosphate (MNXM1103458; chebi:58343), C10H11N5O10P2, charge -4, SMILES NC1=NC=NC2=C1N=CN2[C@@H]1O[C@H](COP(=O)([O-])[O-])[C@@H](OP(=O)([O-])[O-])[C@H]1O
- sulfite (MNXM726339; chebi:17359), O3S, charge -2, SMILES O=S([O-])[O-]
- trdox (MNXM729079; seedM:cpd11420), C10H13N4O4S2*4, charge 1, SMILES [*][NH2+][C@H]1CSSC[C@@H](C([*])=O)NC(=O)[C@H]([*])NC(=O)[C@H]([*])NC1=O
- 3'-phosphoadenylyl sulfate (MNXM1104555; chebi:58339), C10H11N5O13P2S, charge -4, SMILES NC1=NC=NC2=C1N=CN2[C@@H]1O[C@H](COP(=O)([O-])OS(=O)(=O)[O-])[C@@H](OP(=O)([O-])[O-])[C@H]1O
- thioredoxin dithiol (MNXM155; chebi:15967)

The same reaction in each source database:
- ModelSEED rxn13027 (Phosphoadenosine phosphosulfate reductase; MET16): 3-phosphoadenylylsulfate + thioredoxin-dithiol = Adenosine 3-5-bisphosphate + Sulfite + trdox
